Arrb1: innate immunity interactions
Curated in InnateDB. Organism: Mus musculus.

Traf6 physically interacts with Arrb1 (physical interaction). coimmunoprecipitation, macrophage, ascites, PMID 16378096; fluorescent resonance energy transfer, PMID 16378096